WTAP (Wilms tumor 1 associated protein)
Signalling relations curated in SPIKE. Organism: Homo sapiens.

Upstream: ATR regulates (effect not stated) WTAP by phosphorylation. Stokes et al (Comb Lab) [Stokes 2007, PMID 18077418]
Upstream: ATM regulates (effect not stated) WTAP by phosphorylation [Matsuoka 2007, PMID 17525332]
Interacts with: WT1 (IP) [PMID 16189514]; YWHAZ [PMID 15161933]; MAGEA11 (IP) [PMID 16189514]; CFL1 (IP) [PMID 16713569]; KPNA3 (IP) [PMID 16713569]